Betaine biosynthesis via choline pathway in Alcaligenes sp

Class: Amine and polyamine biosynthesis

Sub-pathway: betaine from choline
Step 1 of 1: Choline oxidase, UniProt P16101, EC 1.1.3.17
  choline + 2 O2 + H2O => glycine betaine + 2 H2O2 + H(+) [RHEA:11536] PMID:6997283
  Cofactors: FAD
